4-methyl-triacontane-3,9,11-triol (cpd33916) in ModelSEED biochemistry

formula C31H64O3, charge 0, mass 484.845; SMILES CCCCCCCCCCCCCCCCCCCC(O)CC(O)CCCCC(C)C(O)CC; InChIKey USCKBWYPQYRTMB-UHFFFAOYSA-N

Synonyms: C31-phthiotriol

MetaCyc CPD-18613

Consumed in:
- NADP + 4-methyl-triacontane-3,9,11-triol <=> NADPH + H+ + 9,11-dihydroxy-4-methyl-triacontan-3-one (rxn42028)
- S-Adenosyl-L-methionine + 4-methyl-triacontane-3,9,11-triol <=> S-Adenosyl-homocysteine + H+ + 3-methoxy-4-methyl-triacontane-9,11-diol (rxn46474)